timeless (ZFIN:ZDB-GENE-030131-8978)
Organism: Danio rerio
Type: Gene Ontology causal activity model

Other statements:
- timeless (located in nucleus) [sequence similarity: GO_REF:0000024]